Organism: Homo sapiens
Source: CORUM
Purification: tandem affinity purification
Reference: PMID 14743216

Subunits (16):
- YWHAB (tyrosine 3-monooxygenase/tryptophan 5-monooxygenase activation protein beta): 14-3-3 protein beta/alpha
- CDC37 (cell division cycle 37, HSP90 cochaperone): Hsp90 co-chaperone Cdc37
- YWHAG (tyrosine 3-monooxygenase/tryptophan 5-monooxygenase activation protein gamma): 14-3-3 protein gamma
- MARK2 (microtubule affinity regulating kinase 2): Serine/threonine-protein kinase MARK2
- YWHAH (tyrosine 3-monooxygenase/tryptophan 5-monooxygenase activation protein eta): 14-3-3 protein eta
- HSP90AB1 (heat shock protein 90 alpha family class B member 1): Heat shock protein HSP 90-beta
- HSPA4 (heat shock protein family A (Hsp70) member 4): Heat shock 70 kDa protein 4
- PDRG1 (p53 and DNA damage regulated 1): p53 and DNA damage-regulated protein 1
- MAP3K3 (mitogen-activated protein kinase kinase kinase 3): Mitogen-activated protein kinase kinase kinase 3
- HSP90AA1 (heat shock protein 90 alpha family class A member 1): Heat shock protein HSP 90-alpha
- MAP2K5 (mitogen-activated protein kinase kinase 5): Dual specificity mitogen-activated protein kinase kinase 5
- YWHAE (tyrosine 3-monooxygenase/tryptophan 5-monooxygenase activation protein epsilon): 14-3-3 protein epsilon
- PFDN2 (prefoldin subunit 2): Prefoldin subunit 2
- TRAF7 (TNF receptor associated factor 7): E3 ubiquitin-protein ligase TRAF7
- YWHAQ (tyrosine 3-monooxygenase/tryptophan 5-monooxygenase activation protein theta): 14-3-3 protein theta
- YWHAZ (tyrosine 3-monooxygenase/tryptophan 5-monooxygenase activation protein zeta): 14-3-3 protein zeta/delta

Complex: Kinase maturation complex 1
Functions: intracellular signal transduction
